Regulon: FliA regulon
Species: Desulfovibrio magneticus RS-1
Database: RegPrecise 3
Biological process: Motility
Regulator family: Sigma70
Regulator locus tag: DMR_23910
Regulog: FliA - Desulfovibrionales
Regulator type: Transcription factor
Size: 16 genes in 9 operons
Method: comparative genomics reconstruction; positions are relative to the first gene's start codon

Regulated operons:
Operon flaG
  Site: TAAAGACG-(12)-ACCGATAG at -35 (score 7.2)
  flaG (DMR_45550): flagellin FlaG, putative
Operon hag-fliD-fliS-DMR_03960-DMR_03950-DMR_03940-DMR_03930
  Site: TAAAGAAC-(12)-GTCGATAT at -127 (score 7)
  hag (DMR_03990): flagellin domain protein
  fliD (DMR_03980): Flagellar hook-associated protein FliD
  fliS (DMR_03970): Flagellar biosynthesis protein FliS
  DMR_03960: hypothetical protein
  DMR_03950: MJ0042 family finger-like protein
  DMR_03940: conserved hypothetical protein
  DMR_03930: lipoprotein, putative
Operon fliC
  Site: TAAAGGGT-(11)-GCCGATAG at -223 (score 7.3)
  fliC (DMR_12500): flagellin
Operon DMR_33980
  Site: TAAAGACT-(12)-GCCGATAA at -90 (score 8.1)
  DMR_33980: Anti-sigma-28 factor FlgM family protein
Operon flgM
  Site: TAATCATC-(12)-GCCGATAA at -61 (score 7)
  flgM (DMR_31460): negative regulator of flagellin synthesis FlgM
Operon DMR_31450
  Site: TAAAGGTT-(11)-TCCGATAA at -52 (score 7.8)
  DMR_31450: hypothetical protein
Operon DMR_35470
  Site: TAAAGCCT-(11)-GCCGATAA at -60 (score 8.1)
  DMR_35470: hypothetical protein
Operon DMR_17600-DMR_17590
  Site: TAAAGATT-(11)-GCCGATGG at -63 (score 7.9)
  DMR_17600: hypothetical protein
  DMR_17590: Peptidoglycan-binding domain 1 protein
Operon DMR_31110
  Site: TAAAGTTC-(12)-GCCGATGA at -63 (score 8.2)
  DMR_31110: flagellin N-terminal domain-containing protein
